7,9,12-Octaketide intermediate 1 + NADPH + H+ <=> 7,9,12-Octaketide intermediate 2 + NADP+
KEGG reaction R09262

## Equation
7,9,12-Octaketide intermediate 1 + NADPH + H+ <=> 7,9,12-Octaketide intermediate 2 + NADP+

## Compounds
NADPH (C00005, C21H30N7O17P3)
NADP+ (C00006, C21H29N7O17P3)
H+ (C00080, H)
7,9,12-Octaketide intermediate 1 (C18327, C16H17O8SR)
7,9,12-Octaketide intermediate 2 (C18328, C16H19O8SR)

## Substrate-product pairs
NADPH / NADP+ (RC00001)
7,9,12-Octaketide intermediate 1 / 7,9,12-Octaketide intermediate 2 (RC00144)

## Pathways
Biosynthesis of type II polyketide backbone (map01056)
Metabolic pathways (map01100)
Biosynthesis of secondary metabolites (map01110)

## Modules
Type II polyketide backbone biosynthesis, acyl-CoA + malonyl-CoA => polyketide (M00778)

## Enzymes
(EC 1.1.1.-)

## Orthologs
ketoreductase (actIII, oxyJ, K12420)

## Comment
ketoreductase, ActIII
